Curated chemical-gene interactions, Comparative Toxicogenomics Database
Organism: Gallus gallus

Effects on cell and tissue processes:
- [Thiram affects phospholipid metabolic process] which results in increased abundance of the compound, in Heart (PMID 36288636)

Compound: 1-oleoyl lysophosphatidylcholine (MeSH C082823)
